Pathway figure: Iron transport across the placenta (syncytiotrophoblasts)
Paper: Molecular insights into the regulation of iron metabolism during the prenatal and early postnatal periods. Paweł Lipiński, et al. Cell Mol Life Sci. 2013 Jan;70(1):23-38. PMC3535349, F2
Text mining of the figure suggests these Homo sapiens genes: HFE, TFR2, FES, PCBP1, STEAP3

Caption: Iron transport across the placenta (syncytiotrophoblasts). Diferric transferrin (Tf-Fe2) from the maternal blood binds to Transferrin Receptor 1 (TfR1) and is taken up by syncytiotrophoblasts via clathrin-mediated endocytosis. Inside the cell, specialized endosomes are formed and subsequently acidified by a proton pump. At pH 5.5, iron is released from transferrin molecules, while the transferrin itself remains bound to TfR1. Subsequently the Tf, in complex with TfR1, is recycled back to the cell surface, where, at the higher pH, its affinity for the receptor is reduced and it disassociates. Iron released from transferrin inside the acidified endosome is reduced to the ferrous state (Fe2+) by an oxidoreductase (potentially Steap3 in syncytiotrophoblasts) and is then transported to the cytoplasm via DMT1 or another as yet unknown transporter (question mark in the figure). Once in the cytoplasm, iron can be stored in ferritin (Ft), used for iron–sulfur cluster biogenesis and heme synthesis, or exported to the fetal circulation by ferroportin (Fpn), which, in syncytiotrophoblasts, acts in cooperation with zyklopen, a copper-dependent ferroxidase. The mRNA transcript encoding the second transferrin receptor (TfR2) has also been detected in the placenta, but the role of the TfR2 protein in iron import by syncytiotrophoblasts is elusive. Iron transport through the placenta is regulated at several levels. In response to changes in the intracellular iron pool, the iron regulatory proteins (IRPs) can regulate the expression of target genes (TfR1, DMT1, Ft, and Fpn) at the post-transcriptional level. In the absence of iron, both IRPs bind to specific sequences, called iron responsive elements (IREs), located within the untranslated regions (UTRs) of target mRNAs. Binding to the 3′UTR IRE increases mRNA stability (e.g., for TfR1 or DMT1), whereas binding to the 5′UTR IRE blocks its translation (which is the case for Ft and Fpn). When iron is abundant, IRP1 assembles an iron–sulfur cluster and IRP2 is degraded by a FBXL5-dependent pathway. Both maternal and fetal hepcidin levels seems to regulate the rate of iron trafficking through the placenta. Fetal hepcidin most probably acts by binding to Fpn located in the basolateral membrane of syncytiotrophoblasts, thus promoting its internalization and subsequent degradation. Moreover, fetal hepcidin was also proposed to down-regulate TfR1 expression at the apical membrane of syncytiotrophoblasts by an unidentified transcriptional mechanism. In addition, hereditary hemochromatosis protein (HFE), a known regulator of hepcidin expression in hepatocytes, was recently shown to be an important player in the modulation of iron transfer across the placenta. Several mechanisms have been proposed for this regulation, depending on the source of the protein, i.e., maternal or fetal. Since syncytiotrophoblasts are genetically fetal in origin, and HFE protein was found to be expressed and interact with TfR1 at the syncytiotrophoblast apical plasma membrane, it was proposed that, in placenta, fetal HFE can compete with transferrin for the binding site on TfR1 and thus negatively regulate maternal–fetal iron transfer. In contrast, HFE was proposed to localize at the basal membrane of human syncytiotrophoblasts and furthermore, colocalize with ferroportin, although its potential role at this location has not been elucidated. HFE, as an important component of a larger iron-sensing complex at the plasma membrane of hepatocytes, can govern the regulation of fetal and maternal hepcidin expression. However, this axis seems to be important only for fetal hepcidin expression, since Hfe knockout pups show a close relationship between very low expression of hepatic hepcidin and high levels of placental ferroportin. Interestingly, although maternal HFE (yellow) seems to regulate the expression of TfR1, DMT1, and Fpn in the placenta of dams fed a high iron diet, its inactivation neither changes the expression of TfR1, DMT1, and Fpn in the placenta in animals fed a low iron diet, nor does it modulate maternal hepcidin expression
